Pathway figure: ATF6 signaling pathway
Paper: Oxidative Folding: Cellular Strategies for Dealing with the Resultant Equimolar Production of Reactive Oxygen Species. Yuichiro Shimizu, et al. Antioxid Redox Signal. 2009 Sep;11(9):2317-2331. PMC2819804, F6

Caption: ATF6 signaling pathway. ATF6 is synthesized as a transmembrane protein with a luminal stress-sensing domain that binds to BiP and a cytosolically oriented transcription-factor domain. During ER stress, BiP is released, allowing it to be transported to the Golgi, where it is cleaved by S1P and S2P proteases. The liberated transcription factor trafficks to the nucleus and upregulates ER chaperones and the XBP1 mRNA. (For interpretation of the references to color in this figure legend, the reader is referred to the web version of this article at www.liebertonline.com/ars).
